Rutacridone epoxide
KEGG compound C10739

Properties
Formula: C19H17NO4
Exact mass: 323.1158
Mol weight: 323.34

Classification
Phytochemical compounds > Alkaloids > Alkaloids derived from tryptophan and anthranilic acid > Acridone alkaloids

Cross-references
CAS: 77996-03-3
PubChem: 12922
ChEBI: 8918
KNApSAcK: C00002197
J-GLOBAL: J338.108K
